UDP-N-acetyl-alpha-D-glucosamine biosynthesis in Ruegeria sp. (strain TM1040) (Silicibacter sp.)

Class: Nucleotide-sugar biosynthesis

Sub-pathway: N-acetyl-alpha-D-glucosamine 1-phosphate from alpha-D-glucosamine 6-phosphate (route II)
Step 2 of 2: Bifunctional protein GlmU, gene glmU (TM1040_0728), UniProt Q1GIQ5, EC 2.7.7.23, 2.3.1.157
  alpha-D-glucosamine 1-phosphate + acetyl-CoA = N-acetyl-alpha-D-glucosamine 1-phosphate + CoA + H(+) [RHEA:13725]
  N-acetyl-alpha-D-glucosamine 1-phosphate + UTP + H(+) = UDP-N-acetyl-alpha-D-glucosamine + diphosphate [RHEA:13509]
  Cofactors: Mg(2+)
  Location: Cytoplasm
  Evidence for the pathway: by sequence model

Sub-pathway: UDP-N-acetyl-alpha-D-glucosamine from N-acetyl-alpha-D-glucosamine 1-phosphate
Step 1 of 1: Bifunctional protein GlmU, gene glmU (TM1040_0728), UniProt Q1GIQ5, EC 2.7.7.23, 2.3.1.157
  alpha-D-glucosamine 1-phosphate + acetyl-CoA = N-acetyl-alpha-D-glucosamine 1-phosphate + CoA + H(+) [RHEA:13725]
  N-acetyl-alpha-D-glucosamine 1-phosphate + UTP + H(+) = UDP-N-acetyl-alpha-D-glucosamine + diphosphate [RHEA:13509]
  Cofactors: Mg(2+)
  Location: Cytoplasm
  Function: Catalyzes the last two sequential reactions in the de novo biosynthetic pathway for UDP-N-acetylglucosamine (UDP-GlcNAc). The C-terminal domain catalyzes the transfer of acetyl group from acetyl coenzyme A to glucosamine-1-phosphate (GlcN-1-P) to produce N-acetylglucosamine-1-phosphate (GlcNAc-1-P), which is converted into UDP-GlcNAc by the transfer of uridine 5-monophosphate (from uridine 5-triphosphate), a reaction catalyzed by the N-terminal domain.
  Evidence for the pathway: by sequence model
